TSNAX: pathway-derived functional interactions
Reactome functional interaction network. Organism: Homo sapiens.

TSNAX acts on [catalysis] AGO2.
TSNAX is functionally linked, without direction, to [same complex] TSN.